diallyl trisulfide
Rattus norvegicus, Comparative Toxicogenomics Database, MeSH C042577

Diallyl trisulfide results in increased expression of mRNA:
- Adgrg2, Adora2a, Alas2, Anxa8, Arhgap32, C4a, Golm2, Cfb, Cybrd1, Ddit4l, Disp1, Duox1, Ear1, Egln3, Etv1, Tent5c, Fbln1, Fbxo10, Flnc, Frzb, Gclc, Gsta1, Hbe2, Hbq1b, Hspb8, Klb, Lpar1, Lrrc8a, Lyve1, Mmp11, Olr1523, Osr2, Pfn2, Plod2, Ppara, Ppargc1a, Prkaa2, Ptbp3, Sirt1, Slc11a1, Slc40a1, Slc4a1, Spock2, Tsku, Tuba3b, Uchl1, Wt1 (PMID 34014027)
- Ephx1, Gsta5, Nqo1, Ugt1a1 (PMID 20650352)
- Gstp1 (PMID 20237067)
- Nfe2l2 (PMID 18768114)

Diallyl trisulfide results in decreased expression of mRNA:
- Adra2c, Apln, Cdkn3, Ces2c, Cks2, Fasn, Fgf21, Knstrn, Lep, Lrrc39, Scd, Srebf1 (PMID 34014027)

Diallyl trisulfide results in increased expression of:
- Mir125b1, Mir144, Mir1b, Mir290, Mir329, Mir338 (PMID 34014027)

Diallyl trisulfide results in decreased expression of protein:
- Cul3, Gsk3b, Keap1 (PMID 23453443)
- Cyp2e1 (PMID 28115069)
- Ncf1 (PMID 29087013)

Diallyl trisulfide results in increased expression of protein:
- Hmox1, Sod1, Sod2 (PMID 23453443)
- Jun, Nfe2l2 (PMID 20237067)

Diallyl trisulfide results in increased activity of protein:
- Jun, Nfe2l2 (PMID 20237067)
- Alad (PMID 25062976)

Diallyl trisulfide results in decreased expression of:
- Mir335, Mir350, Mir3591 (PMID 34014027)

Diallyl trisulfide results in increased phosphorylation of protein:
- Mapk1, Mapk3 (PMID 17263507)

Diallyl trisulfide results in decreased activity of protein:
- Casp3 (PMID 25062976)

Interactions in context:
- 2-(4-morpholinyl)-8-phenyl-4H-1-benzopyran-4-one inhibits the reaction [diallyl trisulfide inhibits the reaction [Glucose results in decreased phosphorylation of AKT1 protein]] (PMID 23453443)
- diallyl trisulfide inhibits the reaction [Glucose results in decreased phosphorylation of AKT1 protein] (PMID 23453443)
- diallyl trisulfide inhibits the reaction [Arsenic results in decreased activity of ALAD protein] (PMID 25062976)
- diallyl trisulfide inhibits the reaction [Doxorubicin results in increased expression of BAX protein] (PMID 29087013)
- diallyl trisulfide inhibits the reaction [Doxorubicin results in decreased expression of BCL2 protein] (PMID 29087013)
- diallyl trisulfide inhibits the reaction [Arsenic results in increased activity of CASP3 protein] (PMID 24295472, 25062976)
- diallyl trisulfide inhibits the reaction [Doxorubicin results in increased expression of CASP3 protein modified form] (PMID 29087013)
- diallyl trisulfide inhibits the reaction [Glucose results in increased cleavage of CASP3 protein] (PMID 23453443)
- diallyl trisulfide inhibits the reaction [[Oxygen deficiency co-treated with Glucose deficiency] results in increased expression of CASP3 protein modified form] (PMID 25896937)
- diallyl trisulfide inhibits the reaction [Streptozocin results in decreased cleavage of CASP3 protein] (PMID 23453443)
- HMOX1 protein promotes the reaction [diallyl trisulfide inhibits the reaction [[Oxygen deficiency co-treated with Glucose deficiency] results in increased expression of CASP3 protein modified form]] (PMID 25896937)
- NFE2L2 mutant form inhibits the reaction [diallyl trisulfide inhibits the reaction [Glucose results in increased cleavage of CASP3 protein]] (PMID 23453443)
- NFE2L2 protein promotes the reaction [diallyl trisulfide inhibits the reaction [[Oxygen deficiency co-treated with Glucose deficiency] results in increased expression of CASP3 protein modified form]] (PMID 25896937)
- diallyl trisulfide inhibits the reaction [Arsenic results in decreased activity of CAT protein] (PMID 24295472, 25062976)
- diallyl trisulfide inhibits the reaction [Doxorubicin results in increased expression of CYBA protein] (PMID 29087013)
- diallyl trisulfide inhibits the reaction [Doxorubicin results in increased expression of CYBB protein] (PMID 29087013)
- diallyl trisulfide promotes the reaction [n-hexane results in increased expression of and results in increased activity of CYP1A1 protein] (PMID 28115069)
- diallyl trisulfide inhibits the reaction [n-hexane results in increased expression of CYP1A2 protein] (PMID 28115069)
- diallyl trisulfide inhibits the reaction [n-hexane results in increased activity of CYP2B1 protein] (PMID 28115069)
- diallyl trisulfide inhibits the reaction [n-hexane results in increased expression of and results in increased activity of CYP2E1 protein] (PMID 28115069)
- diallyl trisulfide inhibits the reaction [Arsenic results in decreased activity of G6PD protein] (PMID 25062976)
- diallyl trisulfide inhibits the reaction [Arsenic results in increased activity of GPT protein] (PMID 25062976)
- diallyl trisulfide inhibits the reaction [Arsenic results in decreased activity of GSR protein] (PMID 25062976)
- diallyl trisulfide promotes the reaction [JUN protein binds to GSTP1 enhancer] (PMID 20237067)
- [diallyl trisulfide promotes the reaction [JUN protein binds to GSTP1 enhancer]] which results in increased expression of GSTP1 mRNA (PMID 20237067, 20237067)
- diallyl trisulfide promotes the reaction [NFE2L2 protein binds to GSTP1 enhancer] (PMID 20237067)
- [diallyl trisulfide promotes the reaction [NFE2L2 protein binds to GSTP1 enhancer]] which results in increased expression of GSTP1 mRNA (PMID 20237067, 20237067)
- diallyl trisulfide results in increased expression of and results in increased activity of GSTP1 protein (PMID 20237067)
- 2-(4-morpholinyl)-8-phenyl-4H-1-benzopyran-4-one inhibits the reaction [[diallyl trisulfide co-treated with Glucose] results in increased expression of HMOX1 protein] (PMID 23453443)
- [diallyl trisulfide co-treated with Glucose] results in increased expression of HMOX1 protein (PMID 23453443)
- diallyl trisulfide inhibits the reaction [Streptozocin results in decreased expression of HMOX1 protein] (PMID 23453443)
- NFE2L2 protein promotes the reaction [diallyl trisulfide results in increased expression of HMOX1 protein] (PMID 25896937)
- PIK3R1 protein promotes the reaction [diallyl trisulfide results in increased expression of HMOX1 protein] (PMID 25896937)
- diallyl trisulfide inhibits the reaction [Arsenic results in increased expression of IL6 protein] (PMID 25062976)
- 2-(2-amino-3-methoxyphenyl)-4H-1-benzopyran-4-one inhibits the reaction [diallyl trisulfide results in increased phosphorylation of MAPK1 protein] (PMID 17263507)
- diallyl trisulfide inhibits the reaction [Doxorubicin results in increased phosphorylation of MAPK1 protein] (PMID 29087013)
- 2-(2-amino-3-methoxyphenyl)-4H-1-benzopyran-4-one inhibits the reaction [diallyl trisulfide results in increased phosphorylation of MAPK3 protein] (PMID 17263507)
- diallyl trisulfide inhibits the reaction [Doxorubicin results in increased phosphorylation of MAPK3 protein] (PMID 29087013)
- diallyl trisulfide inhibits the reaction [Streptozocin results in decreased expression of NFE2L2 protein] (PMID 23453443)
- diallyl trisulfide promotes the reaction [Glucose results in increased expression of and affects the localization of NFE2L2 protein] (PMID 23453443)
- diallyl trisulfide results in increased expression of and affects the localization of NFE2L2 protein (PMID 25896937)
- PIK3R1 protein promotes the reaction [diallyl trisulfide results in increased expression of NFE2L2 protein] (PMID 25896937)
- diallyl trisulfide inhibits the reaction [Arsenic results in decreased activity of OGDH protein] (PMID 24295472)
- diallyl trisulfide inhibits the reaction [Arsenic results in increased expression of RELA protein] (PMID 25062976)
- diallyl trisulfide inhibits the reaction [Doxorubicin results in increased phosphorylation of RELA protein] (PMID 29087013)
- diallyl trisulfide inhibits the reaction [Arsenic results in increased expression of TNF protein] (PMID 25062976)
- [diallyl trisulfide co-treated with cypermethrin] results in decreased expression of YY1 protein (PMID 34794910)

Effects on cell and tissue processes:
- diallyl trisulfide inhibits the reaction [Doxorubicin results in decreased activation of protein kinase B activity], in Myoblasts, Cardiac, Cell Line (PMID 29087013)
- diallyl trisulfide results in increased activation of protein kinase B activity, in Neural Stem Cells, Cell Line, Tumor (PMID 25896937)
- PIK3R1 protein promotes the reaction [diallyl trisulfide results in increased activation of protein kinase B activity], in Neural Stem Cells, Cell Line, Tumor (PMID 25896937)
- diallyl trisulfide inhibits the reaction [Arsenic results in decreased aerobic respiration], in Mitochondria, Liver (PMID 24295472)
- diallyl trisulfide inhibits the reaction [Arsenic results in increased alkaline phosphatase activity], in Serum (PMID 25062976)
- diallyl trisulfide inhibits the reaction [Glucose results in increased apoptotic process], in Heart, Cell Line (PMID 23453443)
- diallyl trisulfide inhibits the reaction [Glucose results in increased apoptotic process], in Heart, Myocytes, Cardiac, Cells, Cultured (PMID 23453443)
- NFE2L2 mutant form inhibits the reaction [diallyl trisulfide inhibits the reaction [Glucose results in increased apoptotic process]], in Heart, Cell Line (PMID 23453443)
- NFE2L2 mutant form inhibits the reaction [diallyl trisulfide inhibits the reaction [Glucose results in increased apoptotic process]], in Heart, Myocytes, Cardiac, Cells, Cultured (PMID 23453443)
- diallyl trisulfide inhibits the reaction [Arsenic results in decreased ATP-dependent activity], in Liver (PMID 25062976)
- diallyl trisulfide results in increased ATP-dependent activity, in Liver (PMID 25062976)
- diallyl trisulfide affects ATP metabolic process, in Hepatocytes, Intracellular Space (PMID 25062976)
- [diallyl trisulfide affects ATP metabolic process] which results in increased abundance of Adenosine Triphosphate, in Hepatocytes, Intracellular Space (PMID 25062976)
- diallyl trisulfide inhibits the reaction [[Arsenic affects ATP metabolic process] which results in decreased abundance of Adenosine Triphosphate], in Hepatocytes, Intracellular Space (PMID 25062976)
- diallyl trisulfide inhibits the reaction [n-hexane results in increased cell death], in Neurons (PMID 28115069)
- diallyl trisulfide results in increased cholesterol homeostasis, in Liver (PMID 34014027)
- diallyl trisulfide inhibits the reaction [Arsenic results in increased DNA catabolic process, endonucleolytic], in Hepatocytes (PMID 25062976)
- diallyl trisulfide inhibits the reaction [Arsenic affects drinking behavior] (PMID 25062976)
- diallyl trisulfide inhibits the reaction [Arsenic affects eating behavior] (PMID 25062976)
- diallyl trisulfide inhibits the reaction [Arsenic results in decreased glutathione derivative biosynthetic process], in Mitochondria, Liver (PMID 24295472)
- diallyl trisulfide inhibits the reaction [Arsenic results in increased glutathione hydrolase activity], in Serum (PMID 25062976)
- diallyl trisulfide inhibits the reaction [Arsenic affects glutathione metabolic process], in Mitochondria, Liver (PMID 24295472)
- diallyl trisulfide inhibits the reaction [[Arsenic affects glutathione metabolic process] which results in decreased abundance of Glutathione], in Mitochondria, Liver (PMID 24295472)
- diallyl trisulfide inhibits the reaction [[Arsenic affects glutathione metabolic process] which results in decreased abundance of Glutathione], in Liver (PMID 25062976)
- diallyl trisulfide inhibits the reaction [Arsenic results in decreased glutathione peroxidase activity], in Liver (PMID 25062976)
- diallyl trisulfide inhibits the reaction [Arsenic results in decreased glutathione transferase activity], in Liver (PMID 25062976)
- diallyl trisulfide inhibits the reaction [Arsenic results in decreased isocitrate metabolic process], in Mitochondria, Liver (PMID 24295472)
- diallyl trisulfide inhibits the reaction [Doxorubicin results in increased JNK cascade], in Myoblasts, Cardiac, Cell Line (PMID 29087013)
- diallyl trisulfide results in decreased JNK cascade, in Heart (PMID 29087013)
- diallyl trisulfide inhibits the reaction [Arsenic results in increased lactate dehydrogenase activity], in Serum (PMID 25062976)
- diallyl trisulfide inhibits the reaction [[Arsenic affects L-ascorbic acid metabolic process] which results in decreased abundance of Ascorbic Acid], in Liver (PMID 25062976)
- diallyl trisulfide inhibits the reaction [Arsenic results in increased L-aspartate:2-oxoglutarate aminotransferase activity], in Serum (PMID 25062976)
- diallyl trisulfide inhibits the reaction [Arsenic results in increased leukocyte migration involved in inflammatory response], in Liver (PMID 25062976)
- diallyl trisulfide inhibits the reaction [Arsenic results in decreased lipid homeostasis], in Mitochondria, Liver (PMID 24295472)
- diallyl trisulfide inhibits the reaction [[Arsenic results in decreased lipid homeostasis] which results in decreased abundance of Phospholipids], in Mitochondria, Liver (PMID 24295472)
- diallyl trisulfide inhibits the reaction [[Arsenic results in decreased lipid homeostasis] which results in increased abundance of Cholesterol], in Mitochondria, Liver (PMID 24295472)
- diallyl trisulfide inhibits the reaction [[Arsenic results in decreased lipid homeostasis] which results in increased abundance of Fatty Acids, Nonesterified], in Mitochondria, Liver (PMID 24295472)
- diallyl trisulfide inhibits the reaction [[Arsenic results in decreased lipid homeostasis] which results in increased abundance of Triglycerides], in Mitochondria, Liver (PMID 24295472)
- diallyl trisulfide inhibits the reaction [Arsenic results in increased lipid oxidation], in Mitochondria, Liver (PMID 24295472)
- diallyl trisulfide inhibits the reaction [[Arsenic results in increased lipid oxidation] which results in increased abundance of Lipid Peroxides], in Mitochondria, Liver (PMID 24295472)
- diallyl trisulfide inhibits the reaction [[Arsenic results in increased lipid oxidation] which results in increased abundance of Lipid Peroxides], in Liver (PMID 25062976)
- diallyl trisulfide inhibits the reaction [[Arsenic results in increased lipid oxidation] which results in increased abundance of Thiobarbituric Acid Reactive Substances], in Mitochondria, Liver (PMID 24295472)
- diallyl trisulfide inhibits the reaction [[Arsenic results in increased lipid oxidation] which results in increased abundance of Thiobarbituric Acid Reactive Substances], in Liver (PMID 25062976)
- diallyl trisulfide inhibits the reaction [[Oxygen deficiency co-treated with Glucose deficiency] results in increased lipid oxidation], in Neural Stem Cells, Cell Line, Tumor (PMID 25896937)
- diallyl trisulfide inhibits the reaction [[[Oxygen deficiency co-treated with Glucose deficiency] results in increased lipid oxidation] which results in increased abundance of Malondialdehyde], in Neural Stem Cells, Cell Line, Tumor (PMID 25896937)
- HMOX1 protein promotes the reaction [diallyl trisulfide inhibits the reaction [[Oxygen deficiency co-treated with Glucose deficiency] results in increased lipid oxidation]], in Neural Stem Cells, Cell Line, Tumor (PMID 25896937)
- HMOX1 protein promotes the reaction [diallyl trisulfide inhibits the reaction [[[Oxygen deficiency co-treated with Glucose deficiency] results in increased lipid oxidation] which results in increased abundance of Malondialdehyde]], in Neural Stem Cells, Cell Line, Tumor (PMID 25896937)
- NFE2L2 protein promotes the reaction [diallyl trisulfide inhibits the reaction [[Oxygen deficiency co-treated with Glucose deficiency] results in increased lipid oxidation]], in Neural Stem Cells, Cell Line, Tumor (PMID 25896937)
- NFE2L2 protein promotes the reaction [diallyl trisulfide inhibits the reaction [[[Oxygen deficiency co-treated with Glucose deficiency] results in increased lipid oxidation] which results in increased abundance of Malondialdehyde]], in Neural Stem Cells, Cell Line, Tumor (PMID 25896937)
- PIK3R1 protein promotes the reaction [diallyl trisulfide inhibits the reaction [[Oxygen deficiency co-treated with Glucose deficiency] results in increased lipid oxidation]], in Neural Stem Cells, Cell Line, Tumor (PMID 25896937)
- PIK3R1 protein promotes the reaction [diallyl trisulfide inhibits the reaction [[[Oxygen deficiency co-treated with Glucose deficiency] results in increased lipid oxidation] which results in increased abundance of Malondialdehyde]], in Neural Stem Cells, Cell Line, Tumor (PMID 25896937)
- diallyl trisulfide inhibits the reaction [Arsenic results in decreased NADPH oxidation], in Mitochondria, Liver (PMID 24295472)
- diallyl trisulfide inhibits the reaction [Arsenic results in increased necrotic cell death], in Liver (PMID 25062976)
- diallyl trisulfide results in increased negative regulation of lipid biosynthetic process, in Liver (PMID 34014027)
- diallyl trisulfide inhibits the reaction [Arsenic results in increased negative regulation of mitochondrial calcium ion concentration], in Mitochondria, Liver (PMID 24295472)
- diallyl trisulfide affects nitric oxide metabolic process, in Liver (PMID 25062976)
- [diallyl trisulfide affects nitric oxide metabolic process] which results in decreased abundance of Nitric Oxide, in Liver (PMID 25062976)
- diallyl trisulfide inhibits the reaction [[Arsenic affects nitric oxide metabolic process] which results in increased abundance of Nitric Oxide], in Liver (PMID 25062976)
- diallyl trisulfide inhibits the reaction [Arsenic results in increased positive regulation of apoptotic DNA fragmentation], in Liver (PMID 24295472)
- diallyl trisulfide inhibits the reaction [Doxorubicin results in increased positive regulation of apoptotic process], in Myoblasts, Cardiac, Cell Line (PMID 29087013)
- diallyl trisulfide inhibits the reaction [Doxorubicin results in increased positive regulation of apoptotic process], in Heart (PMID 29087013)
- diallyl trisulfide inhibits the reaction [[Oxygen deficiency co-treated with Glucose deficiency] results in increased positive regulation of apoptotic process], in Neural Stem Cells, Cell Line, Tumor (PMID 25896937)
- diallyl trisulfide inhibits the reaction [Arsenic results in decreased positive regulation of ATPase-coupled calcium transmembrane transporter activity], in Mitochondria, Liver (PMID 24295472)
- diallyl trisulfide inhibits the reaction [Arsenic results in decreased positive regulation of cytochrome-c oxidase activity], in Mitochondria, Liver (PMID 24295472)
- diallyl trisulfide inhibits the reaction [Arsenic results in decreased positive regulation of glutathione peroxidase activity], in Mitochondria, Liver (PMID 24295472)
- diallyl trisulfide inhibits the reaction [Arsenic results in decreased positive regulation of malate dehydrogenase (decarboxylating) (NADP+) activity], in Mitochondria, Liver (PMID 24295472)
- diallyl trisulfide inhibits the reaction [Arsenic results in decreased positive regulation of mitochondrial electron transport, NADH to ubiquinone], in Liver, Submitochondrial Particles (PMID 24295472)
- diallyl trisulfide inhibits the reaction [Arsenic results in increased positive regulation of mitochondrial membrane permeability], in Mitochondria, Liver (PMID 24295472)
- diallyl trisulfide inhibits the reaction [Arsenic results in decreased positive regulation of mitochondrial membrane potential], in Mitochondria, Liver (PMID 24295472)
- diallyl trisulfide inhibits the reaction [Arsenic results in increased positive regulation of nitric oxide biosynthetic process], in Mitochondria, Liver (PMID 24295472)
- diallyl trisulfide results in increased positive regulation of protein import into nucleus, in Neural Stem Cells, Cell Line, Tumor (PMID 25896937)
- [diallyl trisulfide results in increased positive regulation of protein import into nucleus] which affects the localization of NFE2L2 protein, in Neural Stem Cells, Cell Line, Tumor (PMID 25896937)
- diallyl trisulfide inhibits the reaction [Arsenic results in decreased positive regulation of P-type sodium:potassium-exchanging transporter activity], in Mitochondria, Liver (PMID 24295472)
- diallyl trisulfide inhibits the reaction [Arsenic results in increased positive regulation of reactive oxygen species biosynthetic process], in Mitochondria, Liver (PMID 24295472)
- diallyl trisulfide inhibits the reaction [Doxorubicin results in increased positive regulation of reactive oxygen species biosynthetic process], in Myoblasts, Cardiac, Cell Line (PMID 29087013)
- diallyl trisulfide inhibits the reaction [[Oxygen deficiency co-treated with Glucose deficiency] results in increased positive regulation of reactive oxygen species biosynthetic process], in Neural Stem Cells, Cell Line, Tumor (PMID 25896937)
- HMOX1 protein promotes the reaction [diallyl trisulfide inhibits the reaction [[Oxygen deficiency co-treated with Glucose deficiency] results in increased positive regulation of reactive oxygen species biosynthetic process]], in Neural Stem Cells, Cell Line, Tumor (PMID 25896937)
- NFE2L2 protein promotes the reaction [diallyl trisulfide inhibits the reaction [[Oxygen deficiency co-treated with Glucose deficiency] results in increased positive regulation of reactive oxygen species biosynthetic process]], in Neural Stem Cells, Cell Line, Tumor (PMID 25896937)
- PIK3R1 protein promotes the reaction [diallyl trisulfide inhibits the reaction [[Oxygen deficiency co-treated with Glucose deficiency] results in increased positive regulation of reactive oxygen species biosynthetic process]], in Neural Stem Cells, Cell Line, Tumor (PMID 25896937)
- diallyl trisulfide inhibits the reaction [Arsenic results in decreased positive regulation of succinate dehydrogenase activity], in Mitochondria, Liver (PMID 24295472)
- diallyl trisulfide inhibits the reaction [Arsenic results in decreased positive regulation of superoxide dismutase activity], in Mitochondria, Liver (PMID 24295472)
- diallyl trisulfide inhibits the reaction [Arsenic results in increased protein oxidation], in Liver (PMID 25062976)
- diallyl trisulfide inhibits the reaction [Arsenic results in decreased P-type calcium transporter activity], in Liver (PMID 25062976)
- diallyl trisulfide results in increased P-type calcium transporter activity, in Liver (PMID 25062976)
- diallyl trisulfide inhibits the reaction [Arsenic results in decreased P-type magnesium transporter activity], in Liver (PMID 25062976)
- diallyl trisulfide results in increased P-type magnesium transporter activity, in Liver (PMID 25062976)
- diallyl trisulfide inhibits the reaction [Arsenic results in decreased P-type sodium:potassium-exchanging transporter activity], in Liver (PMID 25062976)
- diallyl trisulfide results in increased P-type sodium:potassium-exchanging transporter activity, in Liver (PMID 25062976)
- diallyl trisulfide inhibits the reaction [Glucose results in increased reactive oxygen species metabolic process], in Heart, Cell Line (PMID 23453443)
- NFE2L2 mutant form inhibits the reaction [diallyl trisulfide inhibits the reaction [Glucose results in increased reactive oxygen species metabolic process]], in Heart, Cell Line (PMID 23453443)
- diallyl trisulfide inhibits the reaction [Arsenic results in decreased superoxide dismutase activity], in Liver (PMID 25062976)
- diallyl trisulfide results in increased triglyceride homeostasis, in Liver, Blood, Plasma (PMID 34014027)
- diallyl trisulfide inhibits the reaction [Arsenic results in increased vacuole organization], in Liver (PMID 25062976)
- diallyl trisulfide inhibits the reaction [[Arsenic affects vitamin E metabolic process] which results in decreased abundance of Vitamin E], in Liver (PMID 25062976)
